Activation, Constitutive androstane receptor leads to Altered gene expression specific to CAR activation, Hepatocytes
Key event relationship 1268, AOP-Wiki
Upstream event: Activation, Constitutive androstane receptor
Downstream event: Altered gene expression specific to CAR activation, Hepatocytes

Taxa (evidence): rat (high), mouse (high), human (moderate)
Life stages: All life stages (high)
Sex: Mixed (high)

Part of:
- Constitutive androstane receptor activation leading to hepatocellular adenomas and carcinomas in the mouse and the rat (AOP 107)

Description:
Activation of CAR by an endogenous or foreign substance leads to translocation of the CAR-RXR heterodimer into the nucleus, and this dimer binds to DNA recognition elements in the regulatory region of CAR-responsive genes. CAR activation thus alters gene expression and upregulates xenobiotic-metabolizing enzymes such as CYP2B, CYP2C, CYP3A, sulfotransferases, UDP-glucuronyltransferases and glutathione transferases, as well as xenobiotic transporters such as Mrp2 and Mrp4 (Omiecinski et al., 2011a). In addition, CAR alters genes involved in lipid homeostasis, glucose utilization and energy metabolism. In rats and mice, the expression of additional genes involved in cell proliferation and apoptosis control are altered; Gadd45beta and Cdc20 are examples of genes that function in this way and are upregulated in mice within hours of treatment with a CAR activator (Peffer et al., 2018a; Peffer et al., 2018b; Tojima et al., 2012).

Weight of evidence:
For the MIE of CAR activation, direct measurement of this step after exposure to a stressor in vivo is difficult to attain, because of the complex sequence of intermediate steps that follow. Nuclear translocation of a fluorescently tagged CAR molecule following activation by a stressor such as phenobarbital has been observed in vitro in hepatocytes, and occurs fairly rapidly (i.e. within a few hours) (Chen et al., 2010). More commonly, indirect measurements of downstream effects, and absence of those effects in CAR-null mice or rats, are employed to demonstrate that a particular molecule or other stressor can activate CAR (Huang et al., 2005; Peffer et al., 2018b; Peffer et al., 2007; Yamamoto et al., 2004).
Following the activation of CAR by stressors such as phenobarbital, TCPOBOP or metofluthrin in rats or mice, the in vivo and in vitro data are strong that demonstrate a characteristic pattern of changes in CAR-responsive genes. The data for these example molecules are described further within this KER.

Biological plausibility:
It is highly plausible that activation of CAR would produce changes in expression of specific genes, since transcription of genes specifically associated with CAR response elements is how this nuclear receptor achieves its biological effects (Tien and Negishi, 2006). In mice, rat and human hepatocytes, CAR activation produces changes in genes related to CYP2B and CYP3A enzymes, certain sulfotransferase and glucuronyltransferase enzymes, hepatic transport proteins and genes related to lipid and glucose metabolism (Maglich et al., 2003; Omiecinski et al., 2011b; Omiecinski et al., 2011a; Tien and Negishi, 2006). In mice and rats, CAR activation has been shown to also achieve alterations in genes that give an overall pathway change associated with increased progression through the cell cycle such as Gadd45b and Cdc20 (Deguchi et al., 2009; Geter et al., 2014; Ross et al., 2010; Tojima et al., 2012).

Empirical evidence:
Strong support for this linkage comes from in vivo and in vitro studies with model CAR activators, and via the absence of the same effects including specific gene expression changes in CAR knockout mice lacking the CAR receptor. In a study with TCPOBOP (a direct activator of mouse CAR), these CAR-specific changes included Gadd45b (↑ 14-fold), plus Cdc20 (↑ 37-fold) and additional cytokines, and these genes were unaffected in CAR knockout mice (Tojima et al., 2012). Gene pathways (by Ingenuity Pathway Analysis, IPA) that were altered by phenobarbital in a dose-responsive manner in CD-1 mice included “Cell cycle of chromosomal replication” and “Cell cycle: G2/M DNA damage checkpoint regulation”; these were only significantly altered above a dose level of 15 mg/kg/day (Geter et al., 2014). In addition, CAR knockout mice showed absent or greatly diminished induction of mRNA (compared to wild-type mice) for Cyp2b10 after treatment with TCPOBOP or phenobarbital (Ross et al., 2010; Tojima et al., 2012).
With humans, a selective activator of human CAR (CITCO; 6-(4-Chlorophenyl)imidazo[2,1-b][1,3]thiazole-5-carbaldehyde O-(3,4-dichlorobenzyl)oxime) was discovered that has shown little or no ability to activate the corresponding CAR of mice and rats in CAR3 reporter assays, whereas it produced a strong positive response in reporter assays for human CAR (Maglich et al., 2003; Omiecinski et al., 2011b). Upon treatment of human hepatocytes with CITCO or a model PXR activator (rifampicin), CITCO produced a change in expression of a suite of eight marker changes that was distinct from that of the PXR activator. The degree of fold-changes varied greatly across three different human donors, but consistent CAR-related changes were seen in CYP2B6, CYP3A4, CYP2A6, ALAS, ALDH1A4, and GSTA2, with induction in 1 or 2 of the donors for the genes MDR1 and SULT1A1 (Maglich et al., 2003).
Oshida et al. (2015a) have published a “CAR signature” that is based upon changes in 83 genes consistently expressed in mice with three different CAR activators (phenobarbital, TCPOBOP and CITCO). Comparison to this CAR biomarker signature for new molecules is possible via a running Fisher’s p-value in Correlation Engine (Illumina) or via examination IPA software (Ingenuity Pathway Analysis) of the 10 most altered pathways. An approach like this is useful to establish a CAR gene expression profile has occurred, since it relies on an overall pathway rather than a small number of selected genes. For example, the triazole fungicide cyproconazole gave a highly significant response compared to the CAR signature (-log [p-values] of 8.0, 12.4 and 19.0 for 100, 200 and 400 ppm doses), and the gene signature did not match similar published biomarker signatures for AhR or PPARα (Oshida et al., 2015a; Oshida et al., 2015b; Oshida et al., 2015c; Peffer et al., 2018b).
In rats, metofluthrin has been shown to be a strong CAR activator in the liver. The key event of increased Cyp2b1/2 and/or Cyp3a1 mRNA expression levels was demonstrated at dose levels of 900 ppm and above, and they were unaffected at the NOAEL of 200 ppm in the diet. In isolated rat hepatocyte cultures treated with 50 µm metofluthrin, co-administration of siRNA for CAR (a gene silencing technique) caused a knockdown of Car mRNA expression and resulting suppression of the response to metofluthrin in terms of Cyp2b1 mRNA and Car mRNA levels (Deguchi et al., 2009), thus providing evidence for the MIE (CAR activation) and the downstream key event (altered gene expression secondary to CAR activation).
In other mammalian species such as dogs, hamsters, and non-human primates, the presence of a functional CAR receptor with a known species-specific amino acid sequence has been demonstrated (Omiecinski et al., 2011b; Reschly and Krasowski, 2006), but very little experimentation with the gene expression effects of CAR activators in these species has been described thus far in the literature.

Uncertainties and inconsistencies:
In general, CAR activators show very consistent, large fold-increases for the characteristic expression of Cyp2b isoforms across in vivo studies in multiple species and with many different molecules. While certain genes related to a pro-proliferative effect appear to be CAR-mediated and reproducibly impacted in multiple studies (Currie et al., 2014; Deguchi et al., 2009; Geter et al., 2014; Peffer et al., 2007; Tojima et al., 2012), there are examples where changes in a specific gene was not observed. For example, Ross et al. (2010) tested 80 mg/kg/day (ip dosing) phenobarbital for 4 days in WT C57BL/6J mice, and they observed a 15.8-fold increase in Cdc20, but did not see an increased expression of Gadd45b. Mapping of a specific genes’ changes following activation of CAR by a particular CAR activator may be affected by the species, strain, dose level and time point examined, as well as the other non-CAR effects of that molecule. Examining for a significant pathway change is likely to be a more reliable measure of this Key Event Relationship (Oshida et al., 2015a), but this is also somewhat dependent on the experimental design, the species and duration of treatment, and the pathway analysis tools.

Known modulating factors:
Activation of PXR (NR1I2), a related nuclear receptor to CAR (NR1I3), is a possible confounding factor that may be operative for certain substances. There is much cross-talk between CAR and PXR, and similar responsive genes, and a particular agent could produce a mixed set of gene expression response by activating both PXR and CAR (Tojima et al., 2012; Stanley et al., 2006).

Quantitative understanding:
A quantitative understanding supporting the linkage between CAR activation (the MIE) and measurable changes in the appropriate genes’ expression levels (KE1) is somewhat difficult to assess directly, because the methods to measure the actual event of CAR activation are largely confined to sub-molecular manipulations that are not conducive to in vivo dose-response assessment, or require in vitro techniques such as reporter assays, or nuclear translocation determinations (Chen et al., 2010; Maglich et al., 2003; Omiecinski et al., 2011b; Stanley et al., 2006). Instead, assessments of the relationship between MIE and KE1 with CAR activators have been obtained via indirect demonstration that CAR activation has occurred, by examining responses in both wild-type and CAR-null mice or rats, or by use of siRNA. As discussed above under "Empirical Evidence", data of this type for phenobarbital or TCPOBOP treatment in wild-type mice and CAR-null mice has demonstrated that changes in expression of CAR-responsive genes at a particular dose level in vivo requires the presence (and activation) of a functional CAR (Huang et al., 2005; Peffer et al., 2007; Tojima et al., 2012). Also, following metofluthrin treatment of rats, altered gene expression was observed (900 ppm and higher), and treatment of rat hepatocytes in vitro along with siRNA for CAR greatly attenuated the response of CAR-activated genes (Deguchi et al., 2009). Thus, there is a limited level of understanding of this quantitative relationship between MIE and KE1.

Response-response relationship:
Because the extent or degree of activation of CAR is not readily measurable with in vivo studies, the nature of the relationship between CAR activation and altered mRNA expression (e.g. linear, exponential, other) cannot be stated. In addition, the direction of change in certain CAR-responsive genes is variable, in that CAR activation causes an increase in expression of some genes and a decrease in expression of other genes. For example, in mice treated with TCPOBOP by ip injection, Tojima et al. (2012) showed large increases in expression of Cyp2b10 (151x), Cdc20 (37x) and Gadd45b (14x), plus decreases in expression of lipid-related genes Acsl5 (0.5x), Slc21a1 (0.2x) and Hmgcs2 (0.3x). The different fold-change values for specific genes also indicates that the magnitude of the gene expression differences can be very dependent on the properties of the individual gene, and whether it is normally active or quiescent prior to treatment with a CAR activator.

Time scale:
The onset of CAR activation (upstream KE) and the time scale of measurable differences in gene expression (downstream KE) are influenced by variables such as pharmacokinetics and route of administration of an administered stressor. However, it is established that exposure of the livers of mice to a CAR activator (TCPOBOP) by intraperitoneal injection, thus bypassing the intestinal transit and absorption processes, was able to achieve large changes in gene expression in the liver after 12 hours (Tojima et al., 2012). The cascade of normal biological events following CAR activation by a ligand (i.e. binding, nuclear translocation, altered gene expression, and post-transcriptional modifications of mRNA) likely takes several hours to be completed, after which a measurable difference vs. control in mRNA levels is detectable by RT-PCR or microarrays. After the initial perturbation by a stressor of CAR, the time course of changes in gene expression is indefinite. That is, some gene expression changes can continue to be observed for as long as the CAR activator is present. For example, in mice treated with phenobarbital for up to 32 weeks following initiation with a single dose of diethylnitrosamine, differences in gene expression of CAR-responsive genes such as Gadd45b and Cdc2 continued to be observed throughout the entire treatment period in both non-neoplastic liver tissue and in liver tumors of treated vs. untreated animals (Phillips et al., 2009a).

Feedback loops:
In terms of this specific KER1 of activation of CAR (MIE) leading directly to altered expression of CAR-responsive genes (KE1), there are no known feedback loops that would affect this overall process. As an example of this lack of feedback alteration, when mice were treated long-term with phenobarbital, they continued to show significant changes in expression of CAR-responsive genes up through 32 weeks of treatment (Phillips et al., 2009).

Taxonomic applicability:
CAR receptors are present in the livers of virtually all mammalian species; however, there are important differences in protein sequence and thus ligand binding properties (Omiecinski et al., 2011b; Reschly and Krasowski, 2006). In reporter assays for mouse, rat, dog and human CAR, clear qualitative as well as quantitative differences in the ability of suspected CAR activators to activate CAR from the different species were demonstrated (Omiecinski et al., 2011b). In terms of the specific KER of CAR activation directly leading to altered gene expression specific to CAR activation, in vitro hepatocyte experiments indicate that human hepatocytes have only partial overlap with mice and rats in terms of the genes that are affected. In particular, genes that are related to CYP induction (e.g. Cyp2b isoforms) show increases in expression across mouse, rat and human if the CAR molecule for that species is activated, but the pro-proliferative gene pathways have been shown to be activated only in mice and rats (Elcombe et al., 2014; Hasmall and Roberts, 1999; Hirose et al., 2009; Lake, 2009). For example, the total number of altered genes in livers of chimeric mice that reflected human hepatocytes (293) compared to livers of similarly treated CD-1 mice (846) was much lower, and only 10 differentially expressed genes (primarily CYP genes) were common to both species’ liver samples following treatment with phenobarbital at dose levels of 1000 – 2500 ppm in the diet (Yamada et al., 2014).

References:
AOPWIKI will not let me paste in refs. ERROR